MNXR171588: reaction in the MetaNetX namespace

Reaction: reduced [NADPH--hemoprotein reductase] + (9Z,12Z)-octadecadienoate + O2 = oxidized [NADPH--hemoprotein reductase] + 17-hydroxy-(9Z,12Z)-octadecadienoate + H2O
Not balanced or not checked.

The same reaction in each source database:
- Rhea 60932: (9Z,12Z)-octadecadienoate + reduced [NADPH--hemoprotein reductase] + O2 = 17-hydroxy-(9Z,12Z)-octadecadienoate + oxidized [NADPH--hemoprotein reductase] + H2O + H(+)
